putrescine biosynthesis II

Organism: Arabidopsis thaliana
Source: AraCyc 15.0

Reactions in order:
1. H+ + L-arginine => CO2 + agmatine (EC 4.1.1.19; ARGDECARBOX-RXN)
   enzyme: arginine decarboxylase, encoded by AT2G16500.1; evidence: author statement
   enzyme: arginine decarboxylase, encoded by AT4G34710.1; evidence: experimental, PMID 10481069
2. H2O + agmatine => ammonium + N-carbamoylputrescine (EC 3.5.3.12; AGMATINE-DEIMINASE-RXN)
   enzyme: agmatine iminohydrolase, encoded by AIH (AT5G08170.1); Km agmatine 112 µM; evidence: experimental, PMID 12782327
3. 2 H+ + N-carbamoylputrescine + H2O => putrescine + CO2 + ammonium (EC 3.5.1.53; N-CARBAMOYLPUTRESCINE-AMIDASE-RXN)
   enzyme: N-carbamolyputrescine amidohydrolase, encoded by NLP1 (AT2G27450.2); evidence: experimental, PMID 12435743

Genes (4): ADC1, ADC2, EMB1873, NLP1

Identifier: PWY-43
Pathway class: Putrescine Biosynthesis
Linked pathways: putrescine -> spermidine biosynthesis I
Evidence: experimental
References: PMID 12435743, 11537482, 17097300, 12782327

Summary:
General Information:

The polyamines (the most common of which are putrescine, spermidine and spermine) are a group of positively charged organic polycations that are involved in many biological processes, including binding to nucleic acids, stabilizing membranes, and stimulating several enzymes. In plants, polyamines have been involved in senescence and morphogenesis [PMID 11537482]. Their specific molecular functions in vivo are however not yet fully understood. putrescine and spermidine are found in all life forms, and spermine is found mostly in eukaryotes.

putrescine is formed from L-arginine by arginine decarboxylase (ADC) (this pathway or, putatively, via putrescine biosynthesis I). [Note: putrescine can also be formed directly from L-ornithine by ornithine decarboxylase (ODC; EC 4.1.1.7). However, it has been shown in the literature that Arabidopsis thaliana most likely lacks enzymes catalyzing reaction EC 4.1.1.17 [PMID 11576438] (but is present in other plant species).] 

There are two flavors of the ADC pathway. In both cases L-arginine is first converted to agmatine by a biosynthetic arginine decarboxylase. However, in enterobacteria and mycobacteria agmatine is converted directly to putrescine by the enzyme agmatinase (this pathway), while in higher plants, Pseudomonas spp., Aeromonas spp., and lactic bacteria, agmatine is first hydrolyzed by agmatine deiminase into N-carbamoylputrescine and ammonia, and putrescine is formed by removal of the ureido group from N-carbamoylputrescine by the enzyme N-carbamoylputrescine amidohydrolase (this pathway).
